Suggested signaling of the early stages of 1,25D-induced monocytic differentiation
Vitamin D and differentiation in cancer. Elzbieta Gocek, et al. Crit Rev Clin Lab Sci. ;46(4):190. PMC2820234, F3

(A) Suggested signaling of the early stages of 1,25D-induced monocytic differentiation. Binding of 1,25D to VDR stimulates its translocation to the cell nucleus where it heterodimerizes with RXR, and in myeloid precursor cells, it transactivates genes containing VDREs in their promoter regions. These include genes that encode proteins involved in calcium homeostasis and bone integrity, such as osteocalcin (hOC), osteopontin (hOP), and the 1,25D-catabolic enzyme 24-hydroxylase (24OHase). It is postulated that the regulators of signaling pathways, e.g. KSR-1, are also up-regulated in myeloid cells and alter Ras signaling from the cell membrane so that signaling by MAPKs (MEKs, ERKs, and JNKs) increases the AP-1 activity. This can have a positive feedback effect on differentiation by increasing VDR abundance. It is also suggested that a potential negative feedback mechanism is provided by p38 MAPK, as inhibition of its signaling by SB203580 enhances 1,25D-induced monocytic differentiation. (B) Later stages of 1,25D-induced differentiation. This figure illustrates that the transcription factor EGR-1, known to be up-regulated by 1,25D (), can increase the expression of p35/Nck5a (p35) activator of Cdk5. Cdk5 activated by p35 then can phosphorylate MEK on Thr286, a site that inactivates it (), as shown by the Θ symbol. This diminishes ERK1/2 activity downstream from MEK (not shown here), but Raf-1 can activate p90RSK directly, which, in turn, activates the transcription factor C/EBP β, perhaps bound to pRb, and increases the expression of CD14, as part of monocytic differentiation. The activation of p90RSK may also be increased by the JNK pathway, which also activates AP-1, and may lead to VDR expression. The interplay between the signaling by 1,25D, growth factor, and stress add to the overall complexity of the induction of the monocytic phenotype.

Text mining of the figure suggests these Homo sapiens genes: VDR, CDK5, EGR1, EBP, CD14
